a cis,cis-delta21,39-C58:2-[acp] (cpd28421) in ModelSEED biochemistry

formula C72H136N3O9PR2S, charge 0; SMILES *[NH2+][C@@H](COP(=O)([O-])OCC(C)(C)[C@@H](O)C(=O)NCCC(=O)NCCSC(=O)CCCCCCCCCCCCCCCCCCC/C=C\CCCCCCCCCCCCCCCC/C=C\CCCCCCCCCCCCCCCCCC)C(*)=O

Synonyms: cis-cis-D21-39-C58-2-ACPs

MetaCyc cis-cis-D21-39-C58-2-ACPs

Formed in:
- NADH + H+ + a trans-delta2-cis,cis-delta21,39-C58:3-[acp] <=> NAD + a cis,cis-delta21,39-C58:2-[acp] (rxn26692, EC 1.3.1.10)
Consumed in:
- a cis,cis-delta21,39-C58:2-[acp] <=> a cis-delta21-39-hydroxy-40-methyl-C59:1-[acp] (rxn26633, EC 2.1.1.-)
- H2O + S-Adenosyl-L-methionine + a cis,cis-delta21,39-C58:2-[acp] <=> S-Adenosyl-homocysteine + H+ + a cis-delta21-39-hydroxy-40-methyl-C59:1-[acp] (rxn42661)